Pathway figure: BMP/Smad1 signaling pathway mediates the axon growth potential
Paper: Regeneration of axons in injured spinal cord by activation of bone morphogenetic protein/Smad1 signaling pathway in adult neurons. Pranav Parikh, et al. Proc Natl Acad Sci U S A. 2011 May 10;108(19):E99-E107. PMC3093464, Fig. 1
Possible Homo sapiens genes, matched automatically to the figure's text: BMP8A, GDF6, BMP7, GDF1, GDF2, BMP5, BMP6, BMP10, BMP8B, GDF5, BMP1, BMP15, BMP3, BMP4, GDF3, GDF7, BMP2

Caption: BMP/Smad1 signaling pathway mediates the axon growth potential. As DRG neurons mature, there is an age-dependent decline of the axon growth potential and a concurrent down-regulation of the BMP/Smad1 signaling. A peripheral lesion of adult DRG neurons rekindles the innate growth potential, whereas a central branch lesion in SCI does not lead to regeneration. Reactivating Smad1 selectively in adult DRG neurons either before or after SCI enhances the growth potential, thereby promoting axonal regeneration. y axis: relative neuronal regeneration capacity.
